A logical model (Vertebrata)


Species
- TBET: levels 0-1
- GATA3: levels 0-1
- FOXP3: levels 0-1
- RORGT: levels 0-1
- BCL6: levels 0-1
- TH1e: levels 0-1
- TH2e: levels 0-1
- TREGe: levels 0-1
- TH17e: levels 0-1
- TFHe: levels 0-1

Logical rules
- TBET: level 1 if (TH1e = 1 or TBET = 1) and not (GATA3 = 1 or BCL6 = 1); otherwise 0
   inputs: TBET (regulates), GATA3 (regulates), BCL6 (regulates), TH1e (regulates)
- GATA3: level 1 if (TH2e = 1 or GATA3 = 1) and not (TBET = 1 or BCL6 = 1); otherwise 0
   inputs: TBET (regulates), GATA3 (regulates), BCL6 (regulates), TH2e (regulates)
- FOXP3: level 1 if (TREGe = 1 or FOXP3 = 1) and RORGT = 0; otherwise 0
   inputs: FOXP3 (regulates), RORGT (regulates), TREGe (regulates)
- RORGT: level 1 if TH17e = 1 and not (TBET = 1 or GATA3 = 1 or FOXP3 = 1 or BCL6 = 1); otherwise 0
   inputs: TBET (regulates), GATA3 (regulates), FOXP3 (regulates), BCL6 (regulates), TH17e (regulates)
- BCL6: level 1 if TFHe = 1 and TBET = 0; otherwise 0
   inputs: TBET (regulates), TFHe (regulates)
- TH1e: level 1 if TH1e = 1; otherwise 0
   inputs: TH1e (regulates)
- TH2e: level 1 if TH2e = 1; otherwise 0
   inputs: TH2e (regulates)
- TREGe: level 1 if TREGe = 1; otherwise 0
   inputs: TREGe (regulates)
- TH17e: level 1 if TH17e = 1; otherwise 0
   inputs: TH17e (regulates)
- TFHe: level 1 if TFHe = 1; otherwise 0
   inputs: TFHe (regulates)

This is Martinez-Sanchez2015 - T CD4+ lymphocyte transcriptional regulatory network (BioModels BIOMD0000000592).

Organism: Vertebrata
Publication: PMID 26090929
Annotated as: GO:0030154